Equation: iron(III) dicitrate(out) + ATP + H2O = iron(III) dicitrate(in) + ADP + phosphate + H(+)
Left side:
- iron(III) dicitrate [iron(III) dicitrate(3−)] (outside): CHEBI:4991; formula C12H10FeO14, charge -3; SMILES O=C1C[C@]2(O)CC(=O)O[Fe-3]34(O1)(OC(=O)C[C@](O)(CC(=O)O3)C(=O)O4)OC2=O
- ATP [ATP(4−)]: CHEBI:30616; formula C10H12N5O13P3, charge -4; SMILES Nc1ncnc2c1ncn2[C@@H]1O[C@H](COP(=O)([O-])OP(=O)([O-])OP(=O)([O-])[O-])[C@@H](O)[C@H]1O
- H2O [water]: CHEBI:15377; formula H2O, charge 0; SMILES O
Right side:
- iron(III) dicitrate [iron(III) dicitrate(3−)] (inside): CHEBI:4991; formula C12H10FeO14, charge -3; SMILES O=C1C[C@]2(O)CC(=O)O[Fe-3]34(O1)(OC(=O)C[C@](O)(CC(=O)O3)C(=O)O4)OC2=O
- ADP [ADP(3−)]: CHEBI:456216; formula C10H12N5O10P2, charge -3; SMILES Nc1ncnc2c1ncn2[C@@H]1O[C@H](COP(=O)([O-])OP(=O)([O-])[O-])[C@@H](O)[C@H]1O
- phosphate [hydrogenphosphate]: CHEBI:43474; formula HO4P, charge -2; SMILES O=P([O-])([O-])O
- H(+) [hydron]: CHEBI:15378; formula H, charge 1; SMILES [H+]
Reaction SMILES (left to right): O=C1C[C@]2(O)CC(=O)O[Fe-3]34(O1)(OC(=O)C[C@](O)(CC(=O)O3)C(=O)O4)OC2=O.NC1=NC=NC2=C1N=CN2[C@@H]1O[C@H](COP(=O)([O-])OP(=O)([O-])OP(=O)([O-])[O-])[C@@H](O)[C@H]1O.[H]O[H]>>O=C1C[C@]2(O)CC(=O)O[Fe-3]34(O1)(OC(=O)C[C@](O)(CC(=O)O3)C(=O)O4)OC2=O.NC1=NC=NC2=C1N=CN2[C@@H]1O[C@H](COP(=O)([O-])OP(=O)([O-])[O-])[C@@H](O)[C@H]1O.O=P([O-])([O-])O.[H+]
Status: approved, transport across a membrane, chemically balanced.

Enzymes curated in Swiss-Prot (1 proteins, 1 organisms):
- Escherichia coli (strain K12): fecE (P15031; curator inference; PMID:1526456, PMID:2651410)

Literature: PMID:26600288, PMID:2651410

Enzyme classification: EC 7.2.2.18, ABC-type ferric citrate transporter
Cross-references: EcoCyc ABC-9-RXN; MetaCyc ABC-9-RXN
Rhea entry RHEA:58912.
